Relations between molecules in a Homo sapiens pathway from NCI Pathway Interaction Database (part 2 of 3).
The pairs below are inferred automatically from reactions and complexes. Any citations are for those, not for the pair itself.

LCK changes the state of ABI1 [PMID 1374684, 1381348, 1652056, 2466336, 2833705, 7543144 and 163 more]; ABI2, WASF1 [PMID 1374684, 1381348, 1652056, 2466336, 2833705, 7543144 and 151 more]; ADAP1 [PMID 1652056, 7982920, 8052307, 9029085, 9307042, 9593664 and 24 more]; AKT1 [PMID 1374684, 1381348, 1652056, 2466336, 2833705, 7543144 and 186 more]; AKT2 [PMID 1374684, 1381348, 1652056, 2466336, 2833705, 7543144 and 152 more]; AKT3 [PMID 1374684, 1381348, 1652056, 2466336, 2833705, 7543144 and 147 more]; APC, ARHGEF4 [PMID 1652056, 7982920, 8052307, 9029085, 9307042, 9593664 and 24 more]; ARAP3 [PMID 1652056, 7982920, 8052307, 9029085, 9307042, 9593664 and 24 more]; ARF6 [PMID 1652056, 7982920, 8052307, 9029085, 9307042, 9593664 and 27 more]; ARFGAP1 [PMID 1708307, 8125934, 8316840, 8903320, 9115251, 9388229 and 14 more]; BRK1, CYFIP2, NCKAP1, WASF2 [PMID 1374684, 1381348, 1652056, 2466336, 2833705, 7543144 and 159 more]; BTK [PMID 1374684, 1381348, 1652056, 1708307, 2466336, 2833705 and 166 more]; CALM1, CALM2, CALM3 [PMID 1708307, 1883394, 8125934, 8316840, 8903320, 9115251 and 31 more]; CHN2 [PMID 1708307, 8125934, 8316840, 8903320, 9115251, 9398617 and 17 more]; CYTH1 [PMID 1652056, 7982920, 8052307, 9029085, 9072969, 9307042 and 25 more]; CYTH2 [PMID 1652056, 7982920, 8052307, 9029085, 9072969, 9307042 and 27 more]; CYTH3 [PMID 1652056, 7982920, 8052307, 9029085, 9072969, 9307042 and 28 more]; DAPP1 [PMID 1374684, 1381348, 2466336, 2833705, 7543144, 7624799 and 136 more]; DOK1 [PMID 1652056, 7982920, 8052307, 9029085, 9307042, 9593664 and 26 more]; EPS8 [PMID 1652056, 7982920, 8052307, 9029085, 9307042, 9593664 and 29 more]; GAB1 [PMID 1374684, 1381348, 1652056, 2466336, 2833705, 7543144 and 147 more]; GSN [PMID 1652056, 7982920, 8052307, 8744948, 9029085, 9307042 and 24 more]; HRAS [PMID 1379346, 1460037, 1532814, 1549362, 1652056, 1708307 and 110 more]; ITK [PMID 1374684, 1381348, 1652056, 2466336, 2833705, 7524075 and 162 more]; KRAS [PMID 1460037, 1532814, 1708307, 8125934, 8316840, 8903320 and 21 more]; MTOR [PMID 1652056, 7982920, 8052307, 9029085, 9307042, 9593664 and 27 more]; NFATC2 [PMID 1708307, 1883394, 8125934, 8316840, 8903320, 9115251 and 32 more]; NRAS [PMID 1379346, 1460037, 1532814, 1708307, 8125934, 8316840 and 29 more]; PDPK1 [PMID 1374684, 1381348, 1652056, 2466336, 2833705, 7543144 and 146 more]; PIK3CA [PMID 1652056, 7544353, 7629060, 7982920, 8034624, 8034711 and 38 more].
LCK changes the state of PRKCA [PMID 1708307, 1883394, 8125934, 8316840, 8319594, 8486706 and 37 more]; PRKCB [PMID 1708307, 1883394, 7737351, 8125934, 8316840, 8319594 and 34 more]; PRKCD [PMID 1708307, 1883394, 7935392, 8125934, 8316840, 8319594 and 38 more]; PRKCE [PMID 1708307, 7737351, 8125934, 8316840, 8319594, 8486706 and 20 more]; PRKCG [PMID 1708307, 1883394, 8125934, 8316840, 8319594, 8903320 and 31 more]; PRKCH [PMID 1708307, 8125934, 8316840, 8319594, 8903320, 9115251 and 14 more]; PRKCQ [PMID 1708307, 3919143, 8125934, 8316840, 8319594, 8903320 and 24 more]; PRRT2 [PMID 1708307, 1883394, 8125934, 8316840, 8903320, 9115251 and 30 more]; RAC1 [PMID 1374684, 1381348, 1652056, 2466336, 2833705, 7543144 and 207 more]; RASGRP1 [PMID 1708307, 8125934, 8316840, 8903320, 9115251, 9398617 and 15 more]; RASGRP2 [PMID 1708307, 1883394, 8125934, 8316840, 8903320, 9115251 and 30 more]; RHOA [PMID 1374684, 1381348, 2466336, 2833705, 7543144, 7624799 and 141 more]; RRAS [PMID 1708307, 7997267, 8125934, 8316840, 8903320, 9032297 and 26 more]; SGK1 [PMID 1652056, 7982920, 8052307, 9029085, 9307042, 9593664 and 25 more]; SOS1 [PMID 1374684, 1381348, 1652056, 1708307, 2466336, 2833705 and 177 more]; TRPC3 [PMID 1708307, 8125934, 8316840, 8903320, 9115251, 9398617 and 14 more]; VAV2 [PMID 1374684, 1381348, 1652056, 1708307, 2466336, 2833705 and 163 more].
LCP2 changes the state of ABI1 [PMID 1652056, 7982920, 8052307, 9029085, 9307042, 9593664 and 38 more]; ABI2, WASF1 [PMID 1652056, 7982920, 8052307, 9029085, 9307042, 9593664 and 25 more]; ADAP1 [PMID 1652056, 7982920, 8052307, 9029085, 9307042, 9593664 and 24 more]; AKT1 [PMID 1652056, 7637810, 7982920, 8052307, 8524413, 8617294 and 63 more]; AKT2, AKT3 [PMID 1652056, 7982920, 8052307, 9029085, 9307042, 9512493 and 24 more]; APC, ARHGEF4 [PMID 1652056, 7982920, 8052307, 9029085, 9307042, 9593664 and 24 more]; ARAP3 [PMID 1652056, 7982920, 8052307, 9029085, 9307042, 9593664 and 24 more]; ARF6 [PMID 1652056, 7982920, 8052307, 9029085, 9307042, 9593664 and 27 more]; ARFGAP1 [PMID 1708307, 8125934, 8316840, 8903320, 9115251, 9388229 and 15 more]; BRK1, CYFIP2, NCKAP1 [PMID 1652056, 7982920, 8052307, 9029085, 9307042, 9593664 and 35 more]; BTK, ITK [PMID 1652056, 7518558, 7982920, 8052307, 8629002, 8630736 and 29 more]; CALM1, CALM2, CALM3 [PMID 1708307, 8125934, 8316840, 8903320, 9115251, 9398617 and 17 more]; CHN2 [PMID 1708307, 8125934, 8316840, 8903320, 9115251, 9398617 and 15 more]; CYTH1 [PMID 1652056, 7982920, 8052307, 9029085, 9072969, 9307042 and 25 more]; CYTH2 [PMID 1652056, 7982920, 8052307, 9029085, 9072969, 9307042 and 27 more]; CYTH3 [PMID 1652056, 7982920, 8052307, 9029085, 9072969, 9307042 and 28 more]; DOK1 [PMID 1652056, 7982920, 8052307, 9029085, 9307042, 9593664 and 25 more]; EPS8, SOS1 [PMID 1652056, 7982920, 8052307, 9029085, 9307042, 9593664 and 29 more]; GAB1 [PMID 1652056, 7982920, 8052307, 9029085, 9307042, 9593664 and 28 more]; GSN [PMID 1652056, 7982920, 8052307, 8744948, 9029085, 9307042 and 24 more]; HRAS [PMID 1379346, 1549362, 1652056, 1708307, 2116237, 2121370 and 106 more]; KRAS [PMID 1708307, 8125934, 8316840, 8903320, 9115251, 9398617 and 17 more]; MTOR [PMID 1652056, 7982920, 8052307, 9029085, 9307042, 9593664 and 27 more]; NFATC2 [PMID 1708307, 8125934, 8316840, 8903320, 9115251, 9398617 and 15 more]; NRAS [PMID 1379346, 1708307, 8125934, 8316840, 8903320, 9115251 and 25 more]; PDPK1 [PMID 1652056, 7982920, 8052307, 9029085, 9307042, 9593664 and 25 more]; PIK3CA [PMID 1652056, 7982920, 8052307, 9029085, 9307042, 9593664 and 23 more]; PRKCA [PMID 1708307, 7612269, 8034732, 8125934, 8316840, 8319594 and 29 more]; PRKCB [PMID 1708307, 7612269, 8034732, 8125934, 8316840, 8319594 and 23 more]; PRKCD [PMID 1708307, 7499357, 7612269, 7935392, 8034732, 8125934 and 37 more].
LYN changes the state of ARFGAP1 [PMID 1319997, 1708307, 2558572, 3144974, 8125934, 8316840 and 21 more]; CALM1, CALM2, CALM3 [PMID 1319997, 1708307, 2558572, 3144974, 8125934, 8316840 and 23 more]; CHN2 [PMID 1319997, 1708307, 2558572, 3144974, 8125934, 8316840 and 21 more]; DAPP1 [PMID 1374684, 1381348, 2466336, 2833705, 7543144, 7624799 and 136 more]; HRAS [PMID 1319997, 1371879, 1377053, 1379346, 1569084, 1708307 and 150 more]; KRAS [PMID 1319997, 1371879, 1377053, 1569084, 1708307, 1721591 and 130 more]; NFATC2 [PMID 1319997, 1708307, 2558572, 3144974, 8125934, 8316840 and 21 more]; NRAS [PMID 1319997, 1371879, 1377053, 1379346, 1569084, 1708307 and 134 more]; PRKCA [PMID 1319997, 1334462, 1708307, 2196173, 2558572, 3144974 and 38 more]; PRKCB [PMID 1319997, 1334462, 1708307, 2196173, 2558572, 3144974 and 32 more]; PRKCD [PMID 1319997, 1334462, 1708307, 2196173, 2558572, 3144974 and 47 more]; PRKCE [PMID 1319997, 1334462, 1708307, 2196173, 2558572, 3144974 and 37 more]; PRKCG [PMID 1319997, 1708307, 2558572, 3144974, 8125934, 8316840 and 23 more]; PRKCH [PMID 1319997, 1708307, 2558572, 3144974, 8125934, 8316840 and 21 more]; PRKCQ [PMID 1319997, 1334462, 1708307, 2196173, 2558572, 3144974 and 39 more]; PRRT2 [PMID 1319997, 1708307, 2558572, 3144974, 8125934, 8316840 and 22 more]; RASGRP1 [PMID 1319997, 1334462, 1708307, 2196173, 2558572, 3144974 and 33 more]; RASGRP2 [PMID 1319997, 1334462, 1708307, 2196173, 2558572, 3144974 and 33 more]; RRAS [PMID 1319997, 1708307, 2558572, 3144974, 8125934, 8316840 and 29 more]; TRPC3 [PMID 1319997, 1334462, 1708307, 2196173, 2558572, 3144974 and 31 more].
NRAS changes the state of ABI1 [PMID 1652056, 7982920, 8052307, 9029085, 9307042, 9593664 and 38 more]; ABI2, WASF1 [PMID 1652056, 7982920, 8052307, 9029085, 9307042, 9593664 and 25 more]; ADAP1 [PMID 1652056, 7982920, 8052307, 9029085, 9307042, 9593664 and 24 more]; AKT1 [PMID 1652056, 7637810, 7982920, 8052307, 8524413, 8617294 and 63 more]; AKT2, AKT3 [PMID 1652056, 7982920, 8052307, 9029085, 9307042, 9512493 and 24 more]; APC, ARHGEF4 [PMID 1652056, 7982920, 8052307, 9029085, 9307042, 9593664 and 24 more]; ARAP3 [PMID 1652056, 7982920, 8052307, 9029085, 9307042, 9593664 and 24 more]; ARF6 [PMID 1652056, 7982920, 8052307, 9029085, 9307042, 9593664 and 27 more]; BRK1, CYFIP2, NCKAP1 [PMID 1652056, 7982920, 8052307, 9029085, 9307042, 9593664 and 35 more]; BTK, ITK [PMID 1652056, 7982920, 8052307, 9029085, 9307042, 9326591 and 24 more]; CYTH1 [PMID 1652056, 7982920, 8052307, 9029085, 9072969, 9307042 and 25 more]; CYTH2 [PMID 1652056, 7982920, 8052307, 9029085, 9072969, 9307042 and 27 more]; CYTH3 [PMID 1652056, 7982920, 8052307, 9029085, 9072969, 9307042 and 28 more]; DOK1 [PMID 1652056, 7982920, 8052307, 9029085, 9307042, 9593664 and 25 more]; EPS8, SOS1 [PMID 1652056, 7982920, 8052307, 9029085, 9307042, 9593664 and 29 more]; GAB1 [PMID 1652056, 7982920, 8052307, 9029085, 9307042, 9593664 and 28 more]; GSN [PMID 1652056, 7982920, 8052307, 8744948, 9029085, 9307042 and 24 more]; HRAS [PMID 1549362, 1652056, 2116237, 2121370, 2833817, 7637787 and 55 more]; MTOR [PMID 1652056, 7982920, 8052307, 9029085, 9307042, 9593664 and 27 more]; PDPK1 [PMID 1652056, 7982920, 8052307, 9029085, 9307042, 9593664 and 25 more]; PIK3CA [PMID 1652056, 7982920, 8052307, 9029085, 9307042, 9593664 and 23 more]; RAC1 [PMID 1652056, 7627555, 7982920, 8052307, 9029085, 9307042 and 67 more]; SGK1 [PMID 1652056, 7982920, 8052307, 9029085, 9307042, 9593664 and 25 more]; VAV2 [PMID 1652056, 7982920, 8052307, 9029085, 9307042, 9438848 and 25 more]; WASF2 [PMID 1652056, 7982920, 8052307, 9029085, 9307042, 9593664 and 34 more].
PDGFB changes the state of ABI1 [PMID 1374684, 1381348, 1652056, 2466336, 2833705, 7543144 and 163 more]; ABI2, WASF1 [PMID 1374684, 1381348, 1652056, 2466336, 2833705, 7543144 and 151 more]; ADAP1 [PMID 1652056, 7982920, 8052307, 9029085, 9307042, 9593664 and 24 more]; AKT1 [PMID 1374684, 1381348, 1652056, 2466336, 2833705, 7543144 and 185 more]; AKT2 [PMID 1374684, 1381348, 1652056, 2466336, 2833705, 7543144 and 149 more]; AKT3 [PMID 1374684, 1381348, 1652056, 2466336, 2833705, 7543144 and 144 more]; APC, ARHGEF4 [PMID 1652056, 7982920, 8052307, 9029085, 9307042, 9593664 and 24 more]; ARAP3 [PMID 1652056, 7982920, 8052307, 9029085, 9307042, 9593664 and 24 more]; ARF6 [PMID 1652056, 7982920, 8052307, 9029085, 9307042, 9593664 and 27 more]; ARFGAP1 [PMID 1708307, 8125934, 8316840, 8903320, 9115251, 9388229 and 14 more]; BRK1, CYFIP2, NCKAP1, WASF2 [PMID 1374684, 1381348, 1652056, 2466336, 2833705, 7543144 and 159 more]; BTK [PMID 1374684, 1381348, 1652056, 2466336, 2833705, 7543144 and 159 more]; CALM1 [PMID 1708307, 8125934, 8316840, 8903320, 9115251, 9398617 and 19 more]; CALM2, CALM3 [PMID 1708307, 8125934, 8316840, 8903320, 9115251, 9398617 and 16 more]; CHN2 [PMID 1708307, 8125934, 8316840, 8903320, 9115251, 9398617 and 14 more]; CYTH1 [PMID 1652056, 7982920, 8052307, 9029085, 9072969, 9307042 and 25 more]; CYTH2 [PMID 1652056, 7982920, 8052307, 9029085, 9072969, 9307042 and 27 more]; CYTH3 [PMID 1652056, 7982920, 8052307, 9029085, 9072969, 9307042 and 28 more]; DOK1 [PMID 1652056, 7982920, 8052307, 9029085, 9307042, 9593664 and 26 more]; EPS8 [PMID 1652056, 7982920, 8052307, 9029085, 9307042, 9593664 and 29 more]; GAB1 [PMID 1374684, 1381348, 1652056, 2466336, 2833705, 7543144 and 147 more]; GSN [PMID 1652056, 7982920, 8052307, 8744948, 9029085, 9307042 and 24 more]; HRAS [PMID 1371879, 1377053, 1379346, 1549362, 1569084, 1652056 and 212 more]; ITK [PMID 1374684, 1381348, 1652056, 2466336, 2833705, 7543144 and 147 more]; KRAS [PMID 1371879, 1377053, 1569084, 1708307, 1721591, 1898771 and 128 more]; MTOR [PMID 1652056, 7982920, 8052307, 9029085, 9307042, 9593664 and 27 more]; NFATC2 [PMID 1708307, 8125934, 8316840, 8903320, 9115251, 9398617 and 14 more]; NRAS [PMID 1371879, 1377053, 1379346, 1569084, 1708307, 1721591 and 136 more]; PDPK1 [PMID 1374684, 1381348, 1652056, 2466336, 2833705, 7543144 and 146 more]; PIK3CA [PMID 1652056, 7637810, 7982920, 8052307, 8086421, 8090789 and 32 more].
PDGFB changes the state of PRKCA [PMID 1708307, 8125934, 8316840, 8319594, 8486706, 8903320 and 22 more]; PRKCB, PRKCG [PMID 1708307, 8125934, 8316840, 8319594, 8903320, 9115251 and 16 more]; PRKCD [PMID 1708307, 7935392, 8125934, 8316840, 8319594, 8903320 and 20 more]; PRKCE [PMID 1708307, 7737351, 8125934, 8316840, 8319594, 8486706 and 20 more]; PRKCH [PMID 1708307, 8125934, 8316840, 8319594, 8903320, 9115251 and 14 more]; PRKCQ [PMID 1708307, 3919143, 8125934, 8316840, 8319594, 8903320 and 20 more]; PRRT2 [PMID 1708307, 8125934, 8316840, 8903320, 9115251, 9398617 and 15 more]; RAC1 [PMID 1374684, 1381348, 1652056, 2466336, 2833705, 7543144 and 254 more]; RASGRP1 [PMID 1708307, 8125934, 8316840, 8903320, 9115251, 9398617 and 15 more]; RASGRP2 [PMID 1708307, 8125934, 8316840, 8903320, 9115251, 9398617 and 15 more]; RRAS [PMID 1708307, 8125934, 8316840, 8903320, 9115251, 9228027 and 22 more]; SGK1 [PMID 1652056, 7982920, 8052307, 9029085, 9307042, 9593664 and 25 more]; SOS1 [PMID 1374684, 1381348, 1652056, 2466336, 2833705, 7543144 and 167 more]; TRPC3 [PMID 1708307, 8125934, 8316840, 8903320, 9115251, 9398617 and 14 more]; VAV2 [PMID 1374684, 1381348, 1652056, 2466336, 2833705, 7543144 and 155 more].
PDGFRB changes the state of ABI1 [PMID 1374684, 1381348, 1652056, 2466336, 2833705, 7543144 and 163 more]; ABI2, WASF1 [PMID 1374684, 1381348, 1652056, 2466336, 2833705, 7543144 and 151 more]; ADAP1 [PMID 1652056, 7982920, 8052307, 9029085, 9307042, 9593664 and 24 more]; AKT1 [PMID 1374684, 1381348, 1652056, 2466336, 2833705, 7543144 and 188 more]; AKT2 [PMID 1374684, 1381348, 1652056, 2466336, 2833705, 7543144 and 152 more]; AKT3 [PMID 1374684, 1381348, 1652056, 2466336, 2833705, 7543144 and 147 more]; APC, ARHGEF4 [PMID 1652056, 7982920, 8052307, 9029085, 9307042, 9593664 and 24 more]; ARAP3 [PMID 1652056, 7982920, 8052307, 9029085, 9307042, 9593664 and 24 more]; ARF6 [PMID 1652056, 7982920, 8052307, 9029085, 9307042, 9593664 and 27 more]; ARFGAP1 [PMID 1708307, 8125934, 8316840, 8903320, 9115251, 9388229 and 14 more]; BRK1, CYFIP2, NCKAP1, WASF2 [PMID 1374684, 1381348, 1652056, 2466336, 2833705, 7543144 and 159 more]; BTK [PMID 1374684, 1381348, 1652056, 2466336, 2833705, 7543144 and 159 more]; CALM1, CALM2, CALM3 [PMID 1708307, 8125934, 8316840, 8903320, 9115251, 9398617 and 16 more]; CHN2 [PMID 1708307, 8125934, 8316840, 8903320, 9115251, 9398617 and 14 more]; CYTH1 [PMID 1652056, 7982920, 8052307, 9029085, 9072969, 9307042 and 25 more]; CYTH2 [PMID 1652056, 7982920, 8052307, 9029085, 9072969, 9307042 and 27 more]; CYTH3 [PMID 1652056, 7982920, 8052307, 9029085, 9072969, 9307042 and 28 more]; DOK1 [PMID 1652056, 7982920, 8052307, 9029085, 9307042, 9593664 and 26 more]; EPS8 [PMID 1652056, 7982920, 8052307, 9029085, 9307042, 9593664 and 29 more]; GAB1 [PMID 1374684, 1381348, 1652056, 2466336, 2833705, 7543144 and 147 more]; GSN [PMID 1652056, 7982920, 8052307, 8744948, 9029085, 9307042 and 24 more]; HRAS [PMID 1371879, 1377053, 1379346, 1549362, 1569084, 1652056 and 214 more]; ITK [PMID 1374684, 1381348, 1652056, 2466336, 2833705, 7543144 and 147 more]; KRAS [PMID 1371879, 1377053, 1569084, 1708307, 1721591, 1898771 and 128 more]; MTOR [PMID 1652056, 7982920, 8052307, 9029085, 9307042, 9593664 and 27 more]; NFATC2 [PMID 1708307, 8125934, 8316840, 8903320, 9115251, 9398617 and 14 more]; NRAS [PMID 1371879, 1377053, 1379346, 1569084, 1708307, 1721591 and 136 more]; PDPK1 [PMID 1374684, 1381348, 1652056, 2466336, 2833705, 7543144 and 146 more]; PIK3CA [PMID 1652056, 7637810, 7982920, 8052307, 8086421, 8090789 and 32 more]; PRKCA [PMID 1708307, 8125934, 8316840, 8319594, 8486706, 8903320 and 22 more].
PDGFRB changes the state of PRKCB, PRKCG [PMID 1708307, 8125934, 8316840, 8319594, 8903320, 9115251 and 16 more]; PRKCD [PMID 1708307, 7935392, 8125934, 8316840, 8319594, 8903320 and 20 more]; PRKCE [PMID 1708307, 7737351, 8125934, 8316840, 8319594, 8486706 and 20 more]; PRKCH [PMID 1708307, 8125934, 8316840, 8319594, 8903320, 9115251 and 14 more]; PRKCQ [PMID 1708307, 3919143, 8125934, 8316840, 8319594, 8903320 and 20 more]; PRRT2 [PMID 1708307, 8125934, 8316840, 8903320, 9115251, 9398617 and 15 more]; RAC1 [PMID 1374684, 1381348, 1652056, 2466336, 2833705, 7543144 and 254 more]; RASGRP1 [PMID 1708307, 8125934, 8316840, 8903320, 9115251, 9398617 and 15 more]; RASGRP2 [PMID 1708307, 8125934, 8316840, 8903320, 9115251, 9398617 and 15 more]; RRAS [PMID 1708307, 8125934, 8316840, 8903320, 9115251, 9228027 and 22 more]; SGK1 [PMID 1652056, 7982920, 8052307, 9029085, 9307042, 9593664 and 25 more]; SOS1 [PMID 1374684, 1381348, 1652056, 2466336, 2833705, 7543144 and 167 more]; TRPC3 [PMID 1708307, 8125934, 8316840, 8903320, 9115251, 9398617 and 14 more]; VAV2 [PMID 1374684, 1381348, 1652056, 2466336, 2833705, 7543144 and 155 more].
PIK3CA changes the state of ABI1 [PMID 1374684, 1381348, 1652056, 2466336, 2833705, 7543144 and 164 more]; ABI2, WASF1 [PMID 1374684, 1381348, 1652056, 2466336, 2833705, 7543144 and 152 more]; ADAP1 [PMID 1652056, 7982920, 8052307, 8744948, 9029085, 9307042 and 26 more]; AKT1 [PMID 1374684, 1381348, 1652056, 2466336, 2833705, 7543144 and 701 more]; AKT2 [PMID 1374684, 1381348, 1652056, 2466336, 2833705, 7543144 and 152 more]; AKT3 [PMID 1374684, 1381348, 1652056, 2466336, 2833705, 7543144 and 145 more]; APC, ARHGEF4 [PMID 1652056, 7982920, 8052307, 8744948, 9029085, 9307042 and 26 more]; ARAP3 [PMID 1652056, 7982920, 8052307, 8744948, 9029085, 9307042 and 26 more]; ARF6 [PMID 1652056, 7982920, 8052307, 8744948, 9029085, 9307042 and 40 more]; BRK1, CYFIP2, NCKAP1, WASF2 [PMID 1374684, 1381348, 1652056, 2466336, 2833705, 7543144 and 160 more]; BTK [PMID 1374684, 1381348, 1652056, 2466336, 2833705, 7543144 and 164 more]; CYTH1 [PMID 1652056, 7982920, 8052307, 8744948, 9029085, 9072969 and 27 more]; CYTH2 [PMID 1652056, 7982920, 8052307, 8744948, 9029085, 9072969 and 29 more]; CYTH3 [PMID 1652056, 7982920, 8052307, 8744948, 9029085, 9072969 and 30 more]; DAPP1 [PMID 1374684, 1381348, 2466336, 2833705, 7543144, 7624799 and 120 more]; DOK1 [PMID 1652056, 7982920, 8052307, 8744948, 9029085, 9307042 and 27 more]; EPS8 [PMID 1652056, 7982920, 8052307, 8744948, 9029085, 9307042 and 31 more]; GAB1 [PMID 1374684, 1381348, 1652056, 2466336, 2833705, 7543144 and 148 more]; GSN [PMID 1652056, 7982920, 8052307, 8744948, 9029085, 9307042 and 25 more]; HRAS [PMID 1549362, 1652056, 2116237, 2121370, 2833817, 7637787 and 57 more]; ITK [PMID 1374684, 1381348, 1652056, 2466336, 2833705, 7543144 and 148 more]; MTOR [PMID 1652056, 7982920, 8052307, 8744948, 9029085, 9307042 and 29 more]; PDPK1 [PMID 1374684, 1381348, 1652056, 2466336, 2833705, 7543144 and 148 more]; RAC1 [PMID 1374684, 1381348, 1652056, 2466336, 2833705, 7543144 and 277 more]; RHOA [PMID 1374684, 1381348, 2466336, 2833705, 7543144, 7624799 and 135 more]; SGK1 [PMID 1652056, 7982920, 8052307, 8744948, 9029085, 9307042 and 27 more]; SOS1 [PMID 1374684, 1381348, 1652056, 2466336, 2833705, 7543144 and 168 more]; VAV2 [PMID 1374684, 1381348, 1652056, 2466336, 2833705, 7543144 and 157 more].
PIK3CB changes the state of ABI1 [PMID 1374684, 1381348, 1652056, 2466336, 2833705, 7543144 and 163 more]; ABI2, WASF1 [PMID 1374684, 1381348, 1652056, 2466336, 2833705, 7543144 and 151 more]; ADAP1 [PMID 1652056, 7982920, 8052307, 9029085, 9307042, 9593664 and 24 more]; AKT1 [PMID 1374684, 1381348, 1652056, 2466336, 2833705, 7543144 and 185 more]; AKT2 [PMID 1374684, 1381348, 1652056, 2466336, 2833705, 7543144 and 149 more]; AKT3 [PMID 1374684, 1381348, 1652056, 2466336, 2833705, 7543144 and 144 more]; APC, ARHGEF4 [PMID 1652056, 7982920, 8052307, 9029085, 9307042, 9593664 and 24 more]; ARAP3 [PMID 1652056, 7982920, 8052307, 9029085, 9307042, 9593664 and 24 more]; ARF6 [PMID 1652056, 7982920, 8052307, 9029085, 9307042, 9593664 and 27 more]; BRK1, CYFIP2, NCKAP1, WASF2 [PMID 1374684, 1381348, 1652056, 2466336, 2833705, 7543144 and 159 more]; BTK [PMID 1374684, 1381348, 1652056, 2466336, 2833705, 7543144 and 159 more]; CYTH1 [PMID 1652056, 7982920, 8052307, 9029085, 9072969, 9307042 and 25 more]; CYTH2 [PMID 1652056, 7982920, 8052307, 9029085, 9072969, 9307042 and 27 more]; CYTH3 [PMID 1652056, 7982920, 8052307, 9029085, 9072969, 9307042 and 28 more]; DOK1 [PMID 1652056, 7982920, 8052307, 9029085, 9307042, 9593664 and 25 more]; EPS8 [PMID 1652056, 7982920, 8052307, 9029085, 9307042, 9593664 and 29 more]; GAB1 [PMID 1374684, 1381348, 1652056, 2466336, 2833705, 7543144 and 147 more]; GSN [PMID 1652056, 7982920, 8052307, 8744948, 9029085, 9307042 and 24 more]; HRAS [PMID 1549362, 1652056, 2116237, 2121370, 2833817, 7637787 and 55 more]; ITK [PMID 1374684, 1381348, 1652056, 2466336, 2833705, 7543144 and 147 more]; MTOR [PMID 1652056, 7982920, 8052307, 9029085, 9307042, 9593664 and 27 more]; PDPK1 [PMID 1374684, 1381348, 1652056, 2466336, 2833705, 7543144 and 147 more]; PIK3CA [PMID 1652056, 7982920, 8052307, 9029085, 9307042, 9593664 and 23 more]; RAC1 [PMID 1374684, 1381348, 1652056, 2466336, 2833705, 7543144 and 194 more]; SGK1 [PMID 1652056, 7982920, 8052307, 9029085, 9307042, 9593664 and 25 more]; SOS1 [PMID 1374684, 1381348, 1652056, 2466336, 2833705, 7543144 and 167 more]; VAV2 [PMID 1374684, 1381348, 1652056, 2466336, 2833705, 7543144 and 155 more].
Each of PIK3CG, PIK3R6 changes the state of ABI1 [PMID 1374684, 1381348, 1652056, 2466336, 2833705, 7543144 and 163 more]; ABI2, WASF1 [PMID 1374684, 1381348, 1652056, 2466336, 2833705, 7543144 and 151 more]; ADAP1 [PMID 1652056, 7982920, 8052307, 9029085, 9307042, 9593664 and 24 more]; AKT1 [PMID 1374684, 1381348, 1652056, 2466336, 2833705, 7543144 and 185 more]; AKT2 [PMID 1374684, 1381348, 1652056, 2466336, 2833705, 7543144 and 149 more]; AKT3 [PMID 1374684, 1381348, 1652056, 2466336, 2833705, 7543144 and 144 more]; APC, ARHGEF4 [PMID 1652056, 7982920, 8052307, 9029085, 9307042, 9593664 and 24 more]; ARAP3 [PMID 1652056, 7982920, 8052307, 9029085, 9307042, 9593664 and 24 more]; ARF6 [PMID 1652056, 7982920, 8052307, 9029085, 9307042, 9593664 and 27 more]; BRK1, CYFIP2, NCKAP1, WASF2 [PMID 1374684, 1381348, 1652056, 2466336, 2833705, 7543144 and 159 more]; BTK [PMID 1374684, 1381348, 1652056, 2466336, 2833705, 7543144 and 159 more]; CYTH1 [PMID 1652056, 7982920, 8052307, 9029085, 9072969, 9307042 and 25 more]; CYTH2 [PMID 1652056, 7982920, 8052307, 9029085, 9072969, 9307042 and 27 more]; CYTH3 [PMID 1652056, 7982920, 8052307, 9029085, 9072969, 9307042 and 28 more]; DOK1 [PMID 1652056, 7982920, 8052307, 9029085, 9307042, 9593664 and 25 more]; EPS8 [PMID 1652056, 7982920, 8052307, 9029085, 9307042, 9593664 and 29 more]; GAB1 [PMID 1374684, 1381348, 1652056, 2466336, 2833705, 7543144 and 147 more]; GSN [PMID 1652056, 7982920, 8052307, 8744948, 9029085, 9307042 and 24 more]; HRAS [PMID 1549362, 1652056, 2116237, 2121370, 2833817, 7637787 and 55 more]; ITK [PMID 1374684, 1381348, 1652056, 2466336, 2833705, 7543144 and 147 more]; MTOR [PMID 1652056, 7982920, 8052307, 9029085, 9307042, 9593664 and 27 more]; PDPK1 [PMID 1374684, 1381348, 1652056, 2466336, 2833705, 7543144 and 146 more]; PIK3CA [PMID 1652056, 7982920, 8052307, 9029085, 9307042, 9593664 and 23 more]; RAC1 [PMID 1374684, 1381348, 1652056, 2466336, 2833705, 7543144 and 194 more]; SGK1 [PMID 1652056, 7982920, 8052307, 9029085, 9307042, 9593664 and 25 more]; SOS1 [PMID 1374684, 1381348, 1652056, 2466336, 2833705, 7543144 and 167 more]; VAV2 [PMID 1374684, 1381348, 1652056, 2466336, 2833705, 7543144 and 155 more].
PIK3R1 changes the state of ABI1 [PMID 1372019, 1374684, 1381348, 1652056, 2466336, 2833705 and 169 more]; ABI2, WASF1 [PMID 1372019, 1374684, 1381348, 1652056, 2466336, 2833705 and 157 more]; ADAP1 [PMID 1652056, 7982920, 8052307, 8744948, 9029085, 9307042 and 26 more]; AKT1 [PMID 1372019, 1374684, 1381348, 1652056, 2466336, 2833705 and 1447 more]; AKT2 [PMID 1372019, 1374684, 1381348, 1652056, 2466336, 2833705 and 157 more]; AKT3 [PMID 1372019, 1374684, 1381348, 1652056, 2466336, 2833705 and 150 more]; APC, ARHGEF4 [PMID 1652056, 7982920, 8052307, 8744948, 9029085, 9307042 and 26 more]; ARAP3 [PMID 1652056, 7982920, 8052307, 8744948, 9029085, 9307042 and 26 more]; ARF6 [PMID 1652056, 7982920, 8052307, 8744948, 9029085, 9307042 and 40 more]; BRK1, CYFIP2, NCKAP1, WASF2 [PMID 1372019, 1374684, 1381348, 1652056, 2466336, 2833705 and 165 more]; BTK [PMID 1372019, 1374684, 1381348, 1652056, 2466336, 2833705 and 169 more]; CYTH1 [PMID 1652056, 7982920, 8052307, 8744948, 9029085, 9072969 and 27 more]; CYTH2 [PMID 1652056, 7982920, 8052307, 8744948, 9029085, 9072969 and 29 more]; CYTH3 [PMID 1652056, 7982920, 8052307, 8744948, 9029085, 9072969 and 30 more]; DAPP1 [PMID 1372019, 1374684, 1381348, 2466336, 2833705, 7543144 and 125 more]; DOK1 [PMID 1652056, 7982920, 8052307, 8744948, 9029085, 9307042 and 27 more]; EPS8 [PMID 1652056, 7982920, 8052307, 8744948, 9029085, 9307042 and 31 more]; GAB1 [PMID 1372019, 1374684, 1381348, 1652056, 2466336, 2833705 and 153 more]; GSN, PIK3CA [PMID 1652056, 7982920, 8052307, 8744948, 9029085, 9307042 and 25 more]; HRAS [PMID 1549362, 1652056, 2116237, 2121370, 2833817, 7637787 and 57 more]; ITK [PMID 1372019, 1374684, 1381348, 1652056, 2466336, 2833705 and 153 more]; MTOR [PMID 1652056, 7982920, 8052307, 8744948, 9029085, 9307042 and 29 more]; PDPK1 [PMID 1372019, 1374684, 1381348, 1652056, 2466336, 2833705 and 153 more]; RAC1 [PMID 1372019, 1374684, 1381348, 1652056, 2466336, 2833705 and 351 more]; RHOA [PMID 1372019, 1374684, 1381348, 2466336, 2833705, 7479768 and 208 more]; SGK1 [PMID 1652056, 7982920, 8052307, 8744948, 9029085, 9307042 and 27 more]; SOS1 [PMID 1372019, 1374684, 1381348, 1652056, 2466336, 2833705 and 173 more]; VAV2 [PMID 1372019, 1374684, 1381348, 1652056, 2466336, 2833705 and 162 more].


Pathway: Class I PI3K signaling events